N-hydroxy-4-acetylaminobiphenyl
Homo sapiens, Comparative Toxicogenomics Database, MeSH C001365

N-hydroxy-4-acetylaminobiphenyl results in decreased activity of protein:
- NAT1 (PMID 15720122)
- NAT2 (PMID 19842618)
